(R)-Hydroxyoctanoyl-CoA (cpd16759) in ModelSEED biochemistry

formula C29H46N7O18P3S, charge -4, mass 905.0

BiGG R_3hocoa

Formed in:
- CoA + (R)-3-Hydroxyoctanoyl-[acyl-carrier protein] <=> ACP + (R)-Hydroxyoctanoyl-CoA (rxn12758)
- CoA + C8:0-Medium-chain length Polyhydroxyalkanoate. <=> Medium-chain length Polyhydroxyalkanoate growing. + (R)-Hydroxyoctanoyl-CoA (rxn12765)
- NADPH + H+ + 3-Oxooctanoyl-CoA <=> NADP + (R)-Hydroxyoctanoyl-CoA (rxn12771, EC 1.1.1.36)